PF750
Type: synthetic organic

Targets:
1. epoxide hydrolase 2 [EPHX2] (inhibitor, inhibition; pIC50 6.2; human; PMID 30411058)
2. epoxide hydrolase 2 [EPHX2] (inhibitor, inhibition; pIC50 6.4; human; PMID 30411058)
3. Fatty acid amide hydrolase [FAAH] (inhibitor, inhibition, selective; pIC50 6.3-7.8; human; PMID 17949010)
4. Fatty acid amide hydrolase [FAAH] (inhibitor, inhibition; pIC50 8.2; human; PMID 30411058)